si:dkey-11f4.16 (ZFIN:ZDB-GENE-070912-357)
GO-CAM causal activity model. Organism: Danio rerio.

Annotated activities:
- si:dkey-11f4.16 has protein binding [physical interaction: PMID 18296487]